Mrc1: innate immunity interactions
Curated in InnateDB. Organism: Mus musculus.

- Mrc1 interacts with Clec7a (physical association). coimmunoprecipitation, macrophage, ascites, PMID 18373632
- Mrc1 interacts with Ptprc (physical association). affinity chromatography technology, PMID 10575006
- Mrc1 physically interacts with Siglec1 (physical interaction). affinity chromatography technology, PMID 10575006